MNXR179037: ADP:H+ symporter, chloroplast

Reaction: PMF [side 1] + ADP [side 1] = PMF [side 2] + ADP [side 2]
Mass and charge balanced. Transport between compartments.

The same reaction in each source database:
- BiGG ADPHt_h (ADP:H+ symporter, chloroplast): ADP C10H12N5O10P2 [chloroplast] + H+ [chloroplast] = ADP C10H12N5O10P2 [cytosol] + H+ [cytosol]
- ModelSEED rxn29852 (TRANS-RXNBWI-115572.ce.maizeexp.ADP_ADP): ADP [outside] + H+ [outside] = ADP [inside] + H+ [inside]
